# glycerol kinase (Glycerol kinase, glpK, UniProt P0A6F3)

Organism: Escherichia coli K-12
Cofactors: Magnesium
EC: 2.7.1.30
Copies in the complex: 4

## Reactions catalysed
Glycerol + Adenosine triphosphate => Hydrogen Ion + Adenosine diphosphate + Glycerol 3-phosphate

## Function
Involved in phosphotransferase activity, alcohol group as acceptor. Key enzyme in the regulation of glycerol uptake and metabolism.